Automatic matches of the figure's words to Homo sapiens gene names (unchecked): NT5C2, EMP2, MFAP1, BRAP

Caption: Simplified schematic representation of the de novo purine pathway in A. gossypii. Abbreviations used: ADE4 phosphoribosylpyrophosphate (PRPP) amidotransferase, ADE12 adenylosuccinate synthase, IMD3 IMP dehydrogenase, GUA1 GMP synthase and PNP1 purine nucleoside phosphorylase. The geometric shapes indicate the reactions for which the simulations using the genome-scale metabolic model iRL766 predicted an increase in the metabolic flux upon optimization of the production of biomass, guanosine and inosine (triangles, squares and pentagons, respectively).
Paper: Increased production of inosine and guanosine by means of metabolic engineering of the purine pathway in Ashbya gossypii. Rodrigo Ledesma-Amaro, et al. Microb Cell Fact. 2015;14:58. PMC4407346, F1
Pathway figure: Simplified schematic representation of the de novo purine pathway in A
